Organism: Homo sapiens
Modification: phosphorylation

Substrates and sites (the sources may list a subunit or partner of the modifying enzyme):
- AKT1: Thr308 [HPRD, PhosphoSite, phosphoELM]; Ser473 [HPRD, PhosphoSite, phosphoELM]
- AP2B1: Ser258 [PhosphoSite]; Tyr277 [PhosphoSite]
- ARFIP1: Ser132 [HPRD, PhosphoSite, REACH, RLIMS-P, SIGNOR, phosphoELM; PMID 22981988, 23695357, 25789876]
- ATP7B: Ser478 [PhosphoSite, SIGNOR; PMID 21189263]; Ser481 [PhosphoSite, SIGNOR; PMID 21189263]; Ser1121 [PhosphoSite, SIGNOR; PMID 21189263]; Ser1453 [PhosphoSite, SIGNOR; PMID 21189263]
- BAD: Ser75 [HPRD, PhosphoSite, SIGNOR, phosphoELM; PMID 20179209]; Ser99 [HPRD, PhosphoSite, SIGNOR, phosphoELM; PMID 20179209]; Ser118 [HPRD, PhosphoSite, SIGNOR, phosphoELM; PMID 20179209]
- CACNA1C: Ser1981 [HPRD, PhosphoSite, SIGNOR; PMID 22100296]
- CERT1: Ser132 [PhosphoSite, REACH, RLIMS-P, Reactome, SIGNOR, Sparser, dbPTM; PMID 17591919, 19005213, 22226883, 23608234, 25889812]; Ser260 [HPRD, PhosphoSite]
- CFL1: Ser3 [HPRD, PhosphoSite, phosphoELM]
- CREB1: Ser98 [PhosphoSite]; Ser133 [HPRD, PhosphoSite, phosphoELM]
- CTNNB1: Thr112 [HPRD, PhosphoSite, REACH, RLIMS-P, SIGNOR, Sparser, phosphoELM; PMID 19141652, 22511927, 26895471]; Thr120 [PhosphoSite, REACH, RLIMS-P, SIGNOR; PMID 19141652, 26895471, 29108267]
- CTTN: Ser298 [PhosphoSite, REACH, RLIMS-P, SIGNOR, Sparser; PMID 19038333, 20363754, 21680539, 29152154, 31727638]; Ser311 [HPRD, PhosphoSite]; Ser348 [PhosphoSite, REACH, SIGNOR, Sparser; PMID 19038333, 21680539]
- CXCR4: Ser324 [REACH, SIGNOR; PMID 27127886]; Ser325 [REACH, RLIMS-P, SIGNOR; PMID 27127886]
- DNM1L: Ser637 [PhosphoSite, Sparser; PMID 29313986, 30567380]
- EGFR: Thr678 [REACH, dbPTM; PMID 26465157, 10523301]; Thr693 [REACH, dbPTM; PMID 26465157, 10523301, 15302935, 16083266, 17081983, 17192257, 18220336, 18669648, 18691976, 19369195, 19413330, 3138233]
- EPAS1: Thr324 [HPRD, KEA, PhosphoSite, Sparser; PMID 17024177, 23707522, 33251216]
- FAM83G: Ser356 [PhosphoSite, SIGNOR; PMID 32570757]
- HDAC5: Ser259 [HPRD, KEA, PhosphoSite, REACH, SIGNOR, Sparser; PMID 11081517, 11114197, 15367659, 19655095, 20621068, 21357900, 24219103, 25362149, 25514029, 28681592, 31784580, 32683534]; Ser260 [HPRD, KEA, PhosphoSite, phosphoELM; PMID 11081517, 11114197, 15367659]; Ser498 [HPRD, KEA, PhosphoSite, REACH, SIGNOR, Sparser; PMID 11081517, 11114197, 15367659, 19655095, 20621068, 21357900, 22865920, 24219103, 25362149, 28681592, 31784580, 32683534]; Ser499 [HPRD, KEA, PhosphoSite, phosphoELM; PMID 11081517, 11114197, 15367659]
- HDAC7: Ser155 [HPRD, KEA, PhosphoSite, REACH, RLIMS-P, SIGNOR, Sparser, phosphoELM; PMID 15623513, 16956611, 15738054, 18767875, 21680539, 28577984, 18509061, 18617643]; Ser181 [HPRD, KEA, REACH, RLIMS-P, SIGNOR, Sparser, dbPTM; PMID 15738054, 20068231, 16980613, 17962809]; Ser194 [HPRD, PhosphoSite, phosphoELM; PMID 15623513, 16956611, 18767875]; Ser220 [HPRD, PhosphoSite; PMID 15738054, 20068231]; Ser318 [KEA; PMID 15623513]; Ser321 [KEA; PMID 15623513, 16956611]; Ser358 [KEA, PhosphoSite, REACH, SIGNOR, Sparser; PMID 15623513, 16956611, 15738054, 21680539, 28577984]; Ser397 [HPRD, PhosphoSite, phosphoELM; PMID 15623513, 16956611, 18669648]; Ser486 [PhosphoSite, REACH, SIGNOR, Sparser; PMID 15623513, 15738054, 18509061, 18617643, 21680539, 28174229, 28577984]; Ser525 [HPRD, PhosphoSite, phosphoELM]
- HSPB1: Ser82 [HPRD, PhosphoSite, REACH, RLIMS-P, Sparser, phosphoELM; PMID 18440775, 18720982, 19767773, 20621068, 24323422, 25747583, 28361035, 33557752, 15728188]
- HSPB6: Ser16 [PhosphoSite, RLIMS-P; PMID 26443497]
- ITGB4: Thr1736 [PhosphoSite]
- JUN: Ser63 [HPRD, PhosphoSite, RLIMS-P, Sparser, phosphoELM; PMID 11948398, 20082306]
- KAT7: Thr97 [PhosphoSite, SIGNOR; PMID 33014433]; Thr331 [PhosphoSite, SIGNOR; PMID 33014433]
- KCNH2: Ser284 [PhosphoSite, SIGNOR; PMID 29949809]
- KIDINS220: Ser918 [HPRD, KEA, PhosphoSite, SIGNOR; PMID 10998417, 18578522, 18669648, 20068231]
- MAP3K5: Thr838 [PhosphoSite]
- MAP4K1: Ser171 [PhosphoSite, phosphoELM]
- MARK2: Ser400 [PhosphoSite, REACH, RLIMS-P, Sparser; PMID 19011111, 26848698]
- MBP: Ser162 [PhosphoSite]; Ser295 [HPRD, PhosphoSite]
- MFF: Ser155 [PhosphoSite, SIGNOR; PMID 34010649]; Ser172 [PhosphoSite, SIGNOR; PMID 34010649]; Ser275 [PhosphoSite, SIGNOR; PMID 34010649]
- MYBPC3: Ser304 [PhosphoSite]
- NOS1: Ser1417 [SIGNOR, Sparser; PMID 24740233]
- OSBP: Ser240 [HPRD, PhosphoSite, REACH, RLIMS-P, SIGNOR, Sparser, phosphoELM; PMID 20444975, 21152398, 21285358, 23830809]
- PAK4: Ser99 [PhosphoSite, Sparser; PMID 26068882]; Ser474 [PhosphoSite, SIGNOR; PMID 24840177]
- PI4KB: Ser294 [PhosphoSite, REACH, RLIMS-P, SIGNOR; PMID 16912074, 23572552]
- PIK3C3: Thr677 [RLIMS-P, SIGNOR; PMID 22095288]
- PIK3R1: Ser154 [PhosphoSite, SIGNOR; PMID 23129748]
- PIP4K2A: Thr376 [PhosphoSite, SIGNOR; PMID 16563698]
- PIP5K1C: Ser448 [PhosphoSite]
- PKD2: Ser801 [RLIMS-P, SIGNOR; PMID 20881056]
- PLCG1: Ser1248 [HPRD, KEA, SIGNOR; PMID 19651622, 20068231, 8885868, 1370476]; Ser1249 [HPRD, KEA, PhosphoSite, phosphoELM; PMID 1370476, 8885868]
- PPP1R14A: Thr38 [HPRD, KEA, PhosphoSite, SIGNOR, phosphoELM; PMID 15003508, 11287002, 12030846, 12604330, 15184667, 15665049, 32471307]
- [this protein]: Ser205 [HPRD, KEA, PhosphoSite, SIGNOR, phosphoELM; PMID 10867018, 19664994]; Ser738 [HPRD, KEA, PhosphoSite, RLIMS-P, SIGNOR, phosphoELM; PMID 10867018, 11741879, 11948398, 15024053, 15383279, 22227248]; Ser742 [HPRD, KEA, PhosphoSite, RLIMS-P, SIGNOR, phosphoELM; PMID 10867018, 18669648, 11741879, 11948398, 15024053, 15383279, 18337243, 19029298, 20444281, 20725733, 21132013, 22227248, 28174535]; Ser910 [HPRD, KEA, PhosphoSite, REACH, RLIMS-P, SIGNOR, Sparser, phosphoELM; PMID 10867018, 19413330, 10473617, 11741879, 10859332, 11245610, 11832328, 15738054, 15824133, 16098040, 17485491, 18164589, 19029298, 19135240, 19794144, 19875622, 20177824, 20444281, 20725733, 21132013, 21209314, 21292998, 21696630, 22582392, 24219103, 25080487, 25874616, 25889812, 26304723, 26443497, 27127886, 28174535, 28228588, 28577984, 14607845, 16563698]
- PTPN7: Ser246 [SIGNOR; PMID 16479000]
- PTRH2: Ser5 [PhosphoSite, SIGNOR; PMID 18703509]; Ser87 [PhosphoSite, SIGNOR; PMID 18703509]
- RABEP1: Ser407 [HPRD, PhosphoSite, REACH, RLIMS-P, SIGNOR, Sparser, phosphoELM; PMID 22975325]
- REM1: Ser18 [PhosphoSite, REACH, RLIMS-P, SIGNOR, Sparser; PMID 22076634]
- RIN1: Ser292 [PhosphoSite, RLIMS-P, SIGNOR; PMID 21209314]; Ser351 [HPRD, PhosphoSite, RLIMS-P, SIGNOR, Sparser, dbPTM, phosphoELM; PMID 11784866, 12829240, 21209314, 21357900, 18669648]
- RTKN: Ser435 [PhosphoSite]; Ser448 [SIGNOR, Sparser; PMID 24025634, 22228765]
- SNAI1: Ser11 [PhosphoSite, RLIMS-P, SIGNOR, Sparser; PMID 20940406, 21680539, 22791710, 24556840, 24565133, 24954011, 25122124, 25203322, 26848698, 28056869, 29789636, 30927556, 32825729]
- SPHK2: Ser419 [PhosphoSite]; Ser421 [PhosphoSite]
- SSH1: Ser99 [SIGNOR; PMID 23841590]; Ser402 [PhosphoSite, REACH, Sparser; PMID 23153585, 23688773]; Ser937 [HPRD, PhosphoSite, RLIMS-P, SIGNOR, phosphoELM; PMID 19329994, 19567672, 21525957]; Ser978 [PhosphoSite, REACH, RLIMS-P, SIGNOR, Sparser, phosphoELM; PMID 19329994, 19567672, 26873625, 33324642, 21832093]
- TCAP: Ser157 [HPRD, PhosphoSite, REACH, Sparser, phosphoELM; PMID 24280220]; Ser161 [HPRD, PhosphoSite, REACH, Sparser; PMID 24280220]
- TFAP2A: Ser258 [PhosphoSite, RLIMS-P; PMID 18845787]; Ser326 [PhosphoSite]
- TFAP2B: Ser258 [REACH, SIGNOR, Sparser; PMID 31492751]; Ser277 [REACH, SIGNOR, Sparser; PMID 31492751]
- TLR4: Ser790 [PhosphoSite]
- TLR5: Ser805 [PhosphoSite, REACH, RLIMS-P, SIGNOR, dbPTM; PMID 17442957]
- TNNI3: Ser23 [REACH, dbPTM; PMID 17322173, 15514163, 2226863, 9346285]; Ser24 [dbPTM; PMID 15514163, 2226863, 9346285]
- VASP: Ser157 [PhosphoSite, RLIMS-P, Sparser; PMID 23846685, 24401601, 28051168]; Ser322 [PhosphoSite, Sparser; PMID 23846685, 24401601]

Enzyme: PRKD1
Protein name: Serine/threonine-protein kinase D1